A drug

Properties:
Component: Brinzolamide, Timolol maleate

Efficacy:
Antiglaucoma

Metabolism:
Enzyme: CYP3A4, CYP2D6; CYP2A6, CYP2B6, CYP2C8, CYP2C9

Interactions:
DDI search

Class:
Ophthalmic agent
DG03201  Intraocular pressure lowering agent
DG03030  Combination of carbonic anhydrase inhibitor and beta blocker
Metabolizing enzyme substrate
DG01638  CYP2A6 substrate
DG02919  CYP2B6 substrate
DG02918  CYP2C8 substrate
DG01642  CYP2C9 substrate
DG01644  CYP2D6 substrate
DG01633  CYP3A/CYP3A4 substrate
DG02913  CYP3A4 substrate

The drug described above: Brinzolamide and timolol maleate
KEGG drug D10512
Also called: Azorga (TN)

Classification:
Anatomical Therapeutic Chemical (ATC) classification > S SENSORY ORGANS > S01 OPHTHALMOLOGICALS > S01E ANTIGLAUCOMA PREPARATIONS AND MIOTICS > S01EC Carbonic anhydrase inhibitors > S01EC54 Brinzolamide, combinations
Anatomical Therapeutic Chemical (ATC) classification > S SENSORY ORGANS > S01 OPHTHALMOLOGICALS > S01E ANTIGLAUCOMA PREPARATIONS AND MIOTICS > S01ED Beta blocking agents > S01ED51 Timolol, combinations
Therapeutic category of drugs in Japan > 1  Agents affecting nervous system and sensory organs > 13  Agents affecting sensory organs > 131  Ophthalmic agents > 1319  Others
Drug groups > Ophthalmic agent > DG03201  Intraocular pressure lowering agent > DG03030  Combination of carbonic anhydrase inhibitor and beta blocker
Drug groups > Metabolizing enzyme substrate > DG01638  CYP2A6 substrate
Drug groups > Metabolizing enzyme substrate > DG02919  CYP2B6 substrate
Drug groups > Metabolizing enzyme substrate > DG02918  CYP2C8 substrate
Drug groups > Metabolizing enzyme substrate > DG01642  CYP2C9 substrate
Drug groups > Metabolizing enzyme substrate > DG01644  CYP2D6 substrate
Drug groups > Metabolizing enzyme substrate > DG01633  CYP3A/CYP3A4 substrate > DG02913  CYP3A4 substrate
New drug approvals in Europe [br08329.html] > European public assessment reports (EPAR) authorised medicine
Drug metabolizing enzymes and transporters [br08309.html] > Drug metabolizing enzymes

Comment:
Carbonic anhydrase inhibitor / bete-adrenergic receptor antagonist combination
Brinzolamide is metabolized by CYP3A4 with some contribution from CYP2A6, CYP2B6, CYP2C8 and CYP2C9.
Timolol is primarily metabolized by CYP2D6.
Therapeutic category: 1319
ATC code: S01EC54 S01ED51
Product: D10512<JP>

Cross-references:
PubChem: 172232605
